MNXR179442: RXN-4225

Reaction: (22S)-22-hydroxycampesterol (MNXM1371627) + NADP(+) (MNXM5) = campesterol (MNXM731577) + O2 (MNXM735438) + NADPH (MNXM738702)
Not balanced or not checked.
Compounds:
- (22S)-22-hydroxycampesterol (MNXM1371627; chebi:72331), C28H48O2, charge 0, SMILES CC(C)[C@H](C)C[C@H](O)[C@@H](C)[C@H]1CC[C@H]2[C@@H]3CC=C4C[C@@H](O)CC[C@]4(C)[C@H]3CC[C@]12C
- NADP(+) (MNXM5; chebi:58349), C21H25N7O17P3, charge -3, SMILES NC(=O)C1=CC=C[N+]([C@@H]2O[C@H](COP(=O)([O-])OP(=O)([O-])OC[C@H]3O[C@@H](N4C=NC5=C4N=CN=C5N)[C@H](OP(=O)([O-])[O-])[C@@H]3O)[C@@H](O)[C@H]2O)=C1
- campesterol (MNXM731577; chebi:28623), C28H48O, charge 0, SMILES CC(C)[C@H](C)CC[C@@H](C)[C@H]1CC[C@H]2[C@@H]3CC=C4C[C@@H](O)CC[C@]4(C)[C@H]3CC[C@]12C
- O2 (MNXM735438; chebi:15379), O2, charge 0, SMILES O=O
- NADPH (MNXM738702; chebi:57783), C21H26N7O17P3, charge -4, SMILES NC(=O)C1=CN([C@@H]2O[C@H](COP(=O)([O-])OP(=O)([O-])OC[C@H]3O[C@@H](N4C=NC5=C4N=CN=C5N)[C@H](OP(=O)([O-])[O-])[C@@H]3O)[C@@H](O)[C@H]2O)C=CC1

The same reaction in each source database:
- ModelSEED rxn30823 (RXN-4225; reac_743): NADPH + O2 + Campesterol = NADP + 22alpha-Hydroxy-campesterol
